iSB619: Folate Metabolism
Organism: Staphylococcus aureus subsp. aureus N315
1 reaction and 1 gene.

reaction | equation | compartment | EC | gene rule | PMID
PTHPS: 6-pyruvoyltetrahydropterin synthase | 2-Amino-4-hydroxy-6-(erythro-1,2,3-trihydroxypropyl)dihydropteridine triphosphate -> 6-Pyruvoyl-5,6,7,8-tetrahydropterin + Inorganic triphosphate | cytosol | 4.2.3.12 | SA_RS03795 | -